microRNA: mmu-miR-3078-5p
Species: Mus musculus
Database: miRTarBase
Content: experimentally tested microRNA to target interactions; genes are those of the organism named

Weak evidence from HITS-CLIP, PMID 21258322 (4):
Sema4b, Krt20, Cenpf, Btbd16

Weak evidence from HITS-CLIP, PMID 23142080 (5):
- Chdh (choline dehydrogenase)
- Elovl7 (ELOVL fatty acid elongase 7)
- Ints2 (integrator complex subunit 2)
- Orai1 (ORAI calcium release-activated calcium modulator 1)
- Tcf7l1 (transcription factor 7 like 1 (T cell specific, HMG box))

Weak evidence from HITS-CLIP, PMID 23597149 (2):
- Pik3r5 (phosphoinositide-3-kinase regulatory subunit 5)
- Slc8a3 (solute carrier family 8 (sodium/calcium exchanger), member 3)

Weak evidence from HITS-CLIP, PMID 25083871 (7):
Cenpm, Fbxo41, Pbx2, Rnf152, Sspn, Tnfaip1, Vamp4
